EC 3.4.21.39: chymase (BRENDA) (part 3 of 8)
Reaction: preferential cleavage: Phe-/- > Tyr-/- > Trp-/- > Leu-/-

Substrates and products (continued):
- pro-matrix metalloprotease 9 + H2O -> matrix metalloprotease 9 + ?; Mesocricetus auratus [Tashiro 2010]
- Pro-Phe-Arg-4-methylcoumarin 7-amide + H2O -> ? (4.6% of the activity with succinyl-Leu-Leu-Val-Tyr-4-methylcoumarin 7-amide); Rattus norvegicus [Kido 1985]
- proangiotensin-12 + H2O -> angiotensin II; Rattus norvegicus [Prosser 2009]
- promatrix metalloproteinase 9 + H2O -> matrix metalloproteinase 9; Homo sapiens [Furubayashi 2008]
- protocadherin alpha-4 + H2O -> ? (potential substrate); Mus musculus [Andersson 2008a]
- secretory leucocyte protease inhibitor + H2O -> ? (cleaved secretory leucocyte protease inhibitor is a biomarker of chymase activity); Homo sapiens [Belkowski 2009]
- secretory leukocyte protease inhibitor + H2O -> ? (the cleavage of recombinant human secretory leukocyte protease inhibitor by human chymase occurres at Leu72-Met73; product: the cleaved form of SLPI can be used as a biomarker of chymase activity); Homo sapiens [Belkowski 2008]
- succinyl-AAPF-4-nitroanilide + H2O -> ?; Homo sapiens [Lockhart 2005]
- succinyl-AAPF-4-nitroanilide + H2O -> succinyl-AAPF + 4-nitroaniline; Ovis aries, Mesocricetus auratus [Fu 2019, Thorpe 2018]
- succinyl-AAPL-4-nitroanilide + H2O -> succinyl-AAPL + 4-nitroaniline (low activity); Ovis aries [Fu 2019]
- succinyl-Ala-Ala-Pro-Leu-4-nitroanilide + H2O -> ?; Homo sapiens [Schechter 1993]
- succinyl-Ala-Ala-Pro-Met-4-nitroanilide + H2O -> ?; Homo sapiens [Schechter 1993]
- Succinyl-Ala-Ala-Pro-Phe-4-methylcoumarin 7-amide + H2O -> ?; Rattus norvegicus [Kido 1984]
- Succinyl-Ala-Ala-Pro-Phe-4-methylcoumarin 7-amide + H2O -> ? (26.6% of the activity with succinyl-Leu-Leu-Val-Tyr-4-methylcoumarin 7-amide); Rattus norvegicus [Kido 1985]
- succinyl-Ala-Ala-Pro-Phe-4-nitroanilide + H2O -> ?; Homo sapiens, Mus musculus, Rattus norvegicus, Canis lupus familiaris [Schechter 1993, Akahoshi 2001b]
- succinyl-Ala-Ala-Pro-Phe-4-nitroanilide + H2O -> succinyl-Ala-Ala-Pro-Phe + 4-nitroaniline; Homo sapiens, Mus musculus, Rattus norvegicus, Canis lupus familiaris [Neumann 2001, Akahoshi 2001c, Lockhart 2005, Tanaka 2007, Belkowski 2008]
- succinyl-Ala-Pro-Phe-4-nitroanilide + H2O -> ?; Homo sapiens, Rattus norvegicus [Powers 1985]
- succinyl-Ala-Val-Pro-Phe-4-nitroanilide + H2O -> ?; Rattus norvegicus [Powers 1985]
- succinyl-epsilon-(2-picolinyl)Lys-Pro-Phe-4-nitroanilide + H2O -> ?; Homo sapiens, Rattus norvegicus [Powers 1985]
- succinyl-epsilon-(2-picolinyl)Lys-Val-Pro-Phe-4-nitroanilide + H2O -> ?; Homo sapiens, Rattus norvegicus [Powers 1985]
- succinyl-Gln-Pro-Phe-4-nitroanilide + H2O -> ?; Homo sapiens, Rattus norvegicus [Powers 1985]
- succinyl-Glu-Pro-Phe-4-nitroanilide + H2O -> ?; Homo sapiens, Rattus norvegicus [Powers 1985]
- succinyl-Glu-Val-Pro-Phe-4-nitroanilide + H2O -> ?; Homo sapiens, Rattus norvegicus [Powers 1985]
- succinyl-Gly-Gly-Phe-p-nitroanilide + H2O -> succinyl-Gly-Gly-Phe + p-nitroaniline; Homo sapiens [Wang 2007]
- succinyl-L-Ala-L-Ala-L-Pro-L-Phe-4-nitroanilide + H2O -> succinyl-L-Ala-L-Ala-L-Pro-L-Phe + 4-nitroaniline; Homo sapiens [Smith 2014]
- succinyl-L-Ala-L-Ala-L-Pro-L-Phe-7-amido-4-methylcoumarin + H2O -> succinyl-L-Ala-L-Ala-L-Pro-L-Phe + 7-amino-4-methylcoumarin; Mesocricetus auratus, Mus musculus [Takai 2009, Waern 2013]
- succinyl-L-Ala-L-Ala-L-Pro-L-Phe-thiobenzyl ester + H2O -> ?; Homo sapiens [Smith 2014]
- succinyl-L-Leu-L-Leu-L-Val-L-Tyr-4-nitroanilide + H2O -> succinyl-L-Leu-L-Leu-L-Val-L-Tyr + 4-nitroaniline; Homo sapiens [Ahooghalandari 2013]
- succinyl-Leu-Leu-Val-Tyr-4-methylcoumarin 7-amide + H2O -> ?; Rattus norvegicus [Kido 1985, Katunuma 1986]
- succinyl-Leu-Leu-Val-Tyr-7-amido-4-methylcoumarin + H2O -> succinyl-Leu-Leu-Val-Tyr + 7-amino-4-methylcoumarin; Mus musculus [Simard 2009]
- succinyl-Leu-Pro-Phe-4-nitroanilide + H2O -> ?; Homo sapiens, Rattus norvegicus [Powers 1985]
- succinyl-Leu-Val-Pro-Phe-4-nitroanilide + H2O -> ?; Homo sapiens, Rattus norvegicus [Powers 1985]
- succinyl-LLVY-4-nitroanilide + H2O -> succinyl-LLVY + 4-nitroaniline; Ovis aries, Mesocricetus auratus [Fu 2019, Thorpe 2018]
- succinyl-Lys-Pro-Phe-4-nitroanilide + H2O -> ?; Homo sapiens, Rattus norvegicus [Powers 1985]
- succinyl-Lys-Val-Pro-Phe-4-nitroanilide + H2O -> ?; Homo sapiens, Rattus norvegicus [Powers 1985]
- succinyl-Met-Pro-Phe-4-nitroanilide + H2O -> ?; Homo sapiens, Rattus norvegicus [Powers 1985]
- succinyl-Met-Val-Pro-Phe-4-nitroanilide + H2O -> ?; Homo sapiens, Rattus norvegicus [Powers 1985]
- succinyl-Met-Val-Pro-Phe-4-nitroanilide + H2O -> succinyl-Met-Val-Pro-Phe + 4-nitroaniline; Canis lupus familiaris [Powers 1985]
- succinyl-Phe-4-nitroanilide + H2O -> succinyl-Phe + 4-nitroaniline (no activity with enzyme form 1C and 1D); Mus musculus [Newlands 1993]
- succinyl-Phe-Ala-Phe-4-nitroanilide + H2O -> ?; Homo sapiens, Rattus norvegicus [Powers 1985]
- succinyl-Phe-epsilon-(2-picolinyl)Lys-4-nitroanilide + H2O -> ?; Homo sapiens, Rattus norvegicus [Powers 1985]
- succinyl-Phe-Gln-Phe-4-nitroanilide + H2O -> ?; Homo sapiens, Rattus norvegicus [Powers 1985]
- succinyl-Phe-Glu-Phe-4-nitroanilide + H2O -> ?; Homo sapiens, Rattus norvegicus [Powers 1985]
- succinyl-Phe-Leu-Phe-4-nitroanilide + H2O -> ?; Homo sapiens, Rattus norvegicus [Powers 1985, Yoshida 1980]
- succinyl-Phe-Leu-Phe-thiobenzyl ester + H2O -> ?; Rattus norvegicus [Woodward 1998]
- succinyl-Phe-Lys-Phe-4-nitroanilide + H2O -> ?; Rattus norvegicus [Powers 1985]
- succinyl-Phe-Met-Phe-4-nitroanilide + H2O -> ?; Homo sapiens, Rattus norvegicus [Powers 1985]
- succinyl-Phe-Pro-Phe-4-nitroanilide + H2O -> ?; Homo sapiens, Rattus norvegicus [Powers 1985, Yoshida 1980]
- succinyl-Phe-Pro-Thr-Phe-4-nitroanilide + H2O -> ?; Rattus norvegicus [Yoshida 1980]
- succinyl-Phe-Ser-Phe-4-nitroanilide + H2O -> succinyl-Phe-Ser-Phe + 4-nitroaniline; Homo sapiens, Rattus norvegicus [Powers 1985]
- succinyl-Phe-Thr-Phe-4-nitroanilide + H2O -> ?; Homo sapiens, Rattus norvegicus [Powers 1985]
- succinyl-Phe-Val-Phe-4-nitroanilide + H2O -> ?; Homo sapiens, Rattus norvegicus [Powers 1985]
- succinyl-Phe-Val-Pro-Phe-4-nitroanilide + H2O -> ?; Homo sapiens, Rattus norvegicus [Powers 1985]
- succinyl-Phe-Val-Pro-Phe-4-nitroanilide + H2O -> succinyl-Phe-Val-Pro-Phe + 4-nitroaniline; Canis lupus familiaris [Powers 1985]
- succinyl-Ser-Pro-Phe-4-nitroanilide + H2O -> ?; Homo sapiens, Rattus norvegicus [Powers 1985]
- succinyl-Thr-Pro-Phe-4-nitroanilide + H2O -> ?; Homo sapiens, Rattus norvegicus, Canis lupus familiaris [Powers 1985]
- succinyl-Val-Pro-Leu-4-nitroanilide + H2O -> ?; Homo sapiens, Rattus norvegicus [Powers 1985, Schechter 1993]
- succinyl-Val-Pro-Met-4-nitroanilide + H2O -> ?; Homo sapiens, Rattus norvegicus [Powers 1985, Schechter 1993]
- succinyl-Val-Pro-Phe-4-nitroanilide + H2O -> ?; Homo sapiens, Rattus norvegicus, Canis lupus familiaris [Powers 1985, Schechter 1993]
- succinyl-Val-Pro-Pro-Phe-SCH2C6H5 + H2O -> ?; Homo sapiens, Rattus norvegicus [Powers 1985]
- succinyl-Val-Pro-Trp-4-nitroanilide + H2O -> ?; Homo sapiens, Rattus norvegicus [Powers 1985, Schechter 1993]
- succinyl-Val-Pro-Tyr-4-nitroanilide + H2O -> ?; Homo sapiens, Rattus norvegicus, Canis lupus familiaris [Powers 1985]
- t-butyloxycarbonyl-Ala-Ala-Asp-thiobenzyl ester + H2O -> ?; Rattus norvegicus [Woodward 1998]
- t-butyloxycarbonyl-Ala-Ala-Leu-thiobenzyl ester + H2O -> ?; Rattus norvegicus [Woodward 1998]
- t-butyloxycarbonyl-Ala-Ala-Met-thiobenzyl ester + H2O -> ?; Rattus norvegicus [Woodward 1998]
- t-butyloxycarbonyl-Ala-Ala-Phe-thiobenzyl ester + H2O -> ?; Rattus norvegicus [Woodward 1998]
- t-butyloxycarbonyl-Ala-Ala-Ser-thiobenzyl ester + H2O -> ? (weak activity); Rattus norvegicus [Woodward 1998]
- t-butyloxycarbonyl-Ala-Ala-Trp-thiobenzyl ester + H2O -> ?; Rattus norvegicus [Woodward 1998]
- t-butyloxycarbonyl-Val-Leu-Lys-4-methylcoumarin 7-amide + H2O -> ? (2.6% of the activity with succinyl-Leu-Leu-Val-Tyr-4-methylcoumarin 7-amide); Rattus norvegicus [Kido 1985]
- transforming growth factor-beta1 + H2O -> ?; Canis lupus familiaris [Jin 2007]
- vasoactive intestinal polypeptide + H2O -> ?; Mus musculus [Akahoshi 2011]
- Vitronectin + H2O -> (not stated); Homo sapiens [Heikkilae 2008]
- Vitronectin + H2O -> ? (potential substrate); Mus musculus [Andersson 2008a]

Activators (+):
- chymase has no enzymatic activity under normal physiological conditions, but it is activated immediately after release into the extracellular matrix; Homo sapiens [Togawa 2009]
- chymase is activated 3fold within 60 min in basal media by scratch wounding cultured monolayers and further potentiated over 10fold at 18 h by additional serum and cytokine treatment, chymase activation is attenuated by inhibition of nitric oxide, superoxide, and peroxynitrite; Homo sapiens [Firth 2008]
- high glucose causes a 3fold increase in chymase mRNA level; Homo sapiens [Cristovam 2008]
- the levels of cardiac chymase expression and activity are markedly increased in the hamster hearts in both the control diabetic and insulin-treated diabetic groups as compared with normal hamsters; Mesocricetus auratus [Chen 2010a]
- enterokinase; Ovis aries, Mesocricetus auratus [Fu 2019, Thorpe 2018]
- heparin (heparin enhances the degradation of the beta-chain of fibrinogen); Homo sapiens [Lipitsae 2019]
- phosphatidylcholine (activates); Rattus norvegicus [Fukusen 1985]

Inhibitors (-):
- both the nonpolar hydrophobic hydrocarbon tails and the polar hydrophilic head are essential for the inhibitory effect of phosphoglycerides; Rattus norvegicus [Fukusen 1985]
- endogenous mast cell heparin proteoglycan significantly blocks the inhibition of the enzyme by the serpins alpha1-protease inhibitor and alpha1-antichymotrypsin as well as the inhibition by alpha2-macroglobulin, soybean trypsin inhibitor and plasma. Native chymase-heparin proteoglycan complex is largely resistant to inhibition by alpha1-antichymotrypsin and alpha1-protease inhibitor; Rattus norvegicus [Pejler 1995]
- not affected by heparin; Homo sapiens [Omoto 2006]
- not inhibited by captopril; Homo sapiens [Cristovam 2008]
- not inhibited by phosphoramidon; Mus musculus [Simard 2009]
- (6E)-4-[(4-chlorophenyl)sulfonyl]-6-(phenylmethylidene)-1,4-diazepane-2,5-dione; Homo sapiens [Tanaka 2007]
- (6R)-6-(5-chloro-2-methoxybenzyl)-4-[(4-chlorophenyl)sulfonyl]-1,4-diazepane-2,5-dione; Homo sapiens [Tanaka 2007]
- (6S)-6-(5-chloro-2-methoxybenzyl)-4-[(4-chlorophenyl)sulfonyl]-1,4-diazepane-2,5-dione (potent inhibitor); Homo sapiens [Tanaka 2007]
- 1-(2-Amino-3-methyl-butyryl)-pyrrolidine-2-carboxylic acid (1-benzyl-3,3,3-trifluoro-2-oxo-propyl)-amide; Homo sapiens [Akahoshi 2001b, Akahoshi 2001c]
- 1-[(5-fluoro-1-benzothiophen-3-yl)methyl]-3-{[(methoxycarbonyl)(methyl)amino]methyl}-1H-indole-2-carboxylate; Homo sapiens [Ahooghalandari 2013]
- 2-(2-[2-[5-amino-2-(3-amino-phenyl)-6-oxo-6H-pyrimidin-1-yl]-acetylamido]-3-phenyl-propionyl)-benzooxazole-5-carboxylic acid methyl ester; Homo sapiens [Akahoshi 2001b]
- 2-(2-[2-[5-amino-2-(3-methoxy-phenyl)-6-oxo-6H-pyrimidin-1-yl]-acetylamido]-3-phenyl-propionyl)-benzooxazole-5-carboxylic acid methyl ester (i.e. Y40079, novel, potent and orally active chymase inhibitor which would be a useful tool in elucidating the pathophysiological roles of chymase); Homo sapiens [Akahoshi 2001b]
- 2-(2-[2-[5-amino-2-(3-nitro-phenyl)-6-oxo-6H-pyrimidin-1-yl]-acetylamido]-3-phenyl-propionyl)-benzooxazole-5-carboxylic acid methyl ester; Homo sapiens [Akahoshi 2001b]
- 2-(2-{2-[5-amino-2-(3-amino-phenyl)-6-oxo-6H-pyrimidin-1-yl]-acetylamido}-3-phenyl-propionyl)-benzooxazole-5-carboxylic acid methyl ester; Homo sapiens [Akahoshi 2001c]
- 2-(2-{2-[5-amino-2-(3-chloro-phenyl)-6-oxo-6H-pyrimidin-1-yl]-acetylamido}-3-phenyl-propionyl)-benzooxazole-5-carboxylic acid methyl ester; Homo sapiens [Akahoshi 2001c]
- 2-(2-{2-[5-amino-2-(3-fluoro-phenyl)-6-oxo-6H-pyrimidin-1-yl]-acetylamido}-3-phenyl-propionyl)-benzooxazole-5-carboxylic acid methyl ester; Homo sapiens [Akahoshi 2001c]
- 2-(2-{2-[5-amino-2-(3-nitro-phenyl)-6-oxo-6H-pyrimidin-1-yl]-acetylamido}-3-phenyl-propionyl)-benzooxazole-5-carboxylic acid methyl ester; Homo sapiens [Akahoshi 2001c]
- 2-(2-{2-[5-amino-2-(4-fluoro-phenyl)-6-oxo-6H-pyrimidin-1-yl]-acetylamido}-3-phenyl-propionyl)-benzooxazol-5-carboxylic acid diethylamide; Homo sapiens [Akahoshi 2001c]
- 2-(2-{2-[5-amino-2-(4-fluoro-phenyl)-6-oxo-6H-pyrimidin-1-yl]-acetylamido}-3-phenyl-propionyl)-benzooxazol-5-carboxylic acid ethyl ester; Homo sapiens [Akahoshi 2001c]
- 2-(2-{2-[5-amino-2-(4-fluoro-phenyl)-6-oxo-6H-pyrimidin-1-yl]-acetylamido}-3-phenyl-propionyl)-benzooxazol-5-carboxylic acid ethylamide; Homo sapiens [Akahoshi 2001c]
- 2-(2-{2-[5-amino-2-(4-fluoro-phenyl)-6-oxo-6H-pyrimidin-1-yl]-acetylamido}-3-phenyl-propionyl)-benzooxazol-6-carboxylic acid methyl ester; Homo sapiens [Akahoshi 2001c]
- 2-(2-{2-[5-amino-2-(4-fluoro-phenyl)-6-oxo-6H-pyrimidin-1-yl]-acetylamido}-3-phenyl-propionyl)-benzooxazole-5-carboxylic acid methyl ester; Homo sapiens [Akahoshi 2001c]
- 2-(5-Acetylamino-6-oxo-2-phenyl-1,6-dihydro-1-pyrimidinyl)-N-(1-benzyl-3,3,3-trifluoro-2-oxopropyl)acetamide; Homo sapiens [Akahoshi 2001a]
- 2-(5-Amino-6-oxo-1,6-dihydro-1-pyrimidinyl)-N-(1-benzyl-3,3,3-trifluoro-2-oxopropyl)acetamide; Homo sapiens [Akahoshi 2001a]
- 2-(5-Amino-6-oxo-2-phenyl-1,6-dihydro-1-pyrimidinyl)-N-(1-benzyl-3,3,3-trifluoro-2-hydroxypropyl)acetamide; Homo sapiens [Akahoshi 2001a]
- 2-(5-Amino-6-oxo-2-phenyl-1,6-dihydro-1-pyrimidinyl)-N-(1-benzyl-3,3,3-trifluoro-2-oxopropyl)acetamide; Homo sapiens [Akahoshi 2001a]
- 2-(5-amino-6-oxo-2-phenyl-1,6-dihydro-1-pyrimidinyl)-N-(2-phenethyl)acetamide; Homo sapiens [Akahoshi 2001a]
- 2-(5-amino-6-oxo-2-phenyl-1,6-dihydro-1-pyrimidinyl)-N-methylacetamide; Homo sapiens [Akahoshi 2001a]
- 2-(5-Benzenesulfonylamino-6-oxo-2-phenyl-1,6-dihydro-1-pyrimidinyl)-N-(1-benzyl-3,3,3-trifluoro-2-oxopropyl)acetamide; Homo sapiens [Akahoshi 2001a]
- 2-(5-Benzoylamino-6-oxo-2-phenyl-1,6-dihydro-1-pyrimidinyl)-N-(1-benzyl-3,3,3-trifluoro-2-oxopropyl)acetamide; Homo sapiens [Akahoshi 2001a]
- 2-(5-Benzyloxycarbonylamino-6-oxo-2-phenyl-1,6-dihydro-1-pyrimidinyl)-N-(1-benzyl-3,3,3-trifluoro-2-oxopropyl)acetamide; Homo sapiens [Akahoshi 2001a]
- 2-(5-formylamino-6-oxo-2-phenyl-1,6-dihydropyrimidine-1-yl)-N-[[3,4-dioxo-1-phenyl-7-(2-pyridyloxy)]-2-heptyl]acetamide (NK3201); Homo sapiens, Mus musculus [DOrleans-Juste 2008]
- 2-(5-formylamino-6-oxo-2-phenyl-1,6-dihydropyrimidine-1-yl)-N-[[3,4-dioxo-1-phenyl-7-(2-pyridyloxy)]-heptyl] acetamide (NK3201); Canis lupus familiaris, Homo sapiens, Mesocricetus auratus [Miyazaki 2006b]
- 2-(5-Hydroxysuccinylamino-6-oxo-2-phenyl-1,6-dihydro-1-pyrimidinyl)-N-(1-benzyl-3,3,3-trifluoro-2-oxopropyl)acetamide; Homo sapiens [Akahoshi 2001a]
- 2-(5-Mehoxysuccinylamino-6-oxo-2-phenyl-1,6-dihydro-1-pyrimidinyl)-N-(1-benzyl-3,3,3-trifluoro-2-oxopropyl)acetamide; Homo sapiens [Akahoshi 2001a]
- 2-(5-Methanesulfonylamino-6-oxo-2-phenyl-1,6-dihydro-1-pyrimidinyl)-N-(1-benzyl-3,3,3-trifluoro-2-oxopropyl)acetamide; Homo sapiens [Akahoshi 2001a]
- 2-(5-Oxaloamino-6-oxo-2-phenyl-1,6-dihydro-1-pyrimidinyl)-N-(1-benzyl-3,3,3-trifluoro-2-oxopropyl)acetamide; Homo sapiens [Akahoshi 2001a]
- 2-(benzylamino)-4H-3,1-benzoxazin-4-one; Homo sapiens [Neumann 2001]
- 2-(benzyloxycarbonyl-NH(CH2)2CONH)C6H4SO2F; Homo sapiens, Rattus norvegicus [Powers 1985, Woodward 1998]
- 2-(benzyloxycarbonyl-NH(CH2)5CONH)C6H4SO2F; Homo sapiens, Rattus norvegicus [Powers 1985]
- 2-(benzyloxycarbonyl-NHCH2CONH)C6H4SO2F; Canis lupus familiaris, Homo sapiens, Rattus norvegicus [Powers 1985]
- 2-(N-benzyl-N-methylamino)-4H-3,1-benzoxazin-4-one (inhibitor forms a stable acyl-enzyme with half-life of 53 min); Homo sapiens [Neumann 2001]
- 2-(N-benzyl-N-methylamino)-6-methyl-4H-3,1-benzoxazin-4-one; Homo sapiens [Neumann 2001]
- 2-(N-methyl-N-phenylamino)-4H-3,1-benzoxazin-4-one (inhibitor forms a stable acyl-enzyme with half-life of 25 min); Homo sapiens [Neumann 2001]
- 2-[2-(4-Fluorophenyl)-5-hydroxysuccinylamino-6-oxo-2-phenyl-1,6-dihydro-1-pyrimidinyl]-N-(1-benzyl-3,3,3-trifluoro-2-oxopropyl)acetamide; Homo sapiens [Akahoshi 2001a]
- 2-[2-[2-(5-amino-6-oxo-2-m-tolyl-6H-pyrimidin-1-yl)-acetylamino]-3-phenyl-propionyl]-benzooxazole-5-carboxylic acid methyl ester; Homo sapiens [Akahoshi 2001b]
- 2-[2-[2-(5-amino-6-oxo-2-phenyl-6H-pyrimidin-1-yl)-acetylamino]-3-phenyl-propionyl]-benzooxazole-5-carboxylic acid methyl ester; Homo sapiens [Akahoshi 2001b]
- 2-[2-[2-(5-amino-6-oxo-2-pyridin-3-yl-6H-pyrimidin-1-yl)-acetylamino]-3-phenyl-propionyl]-benzooxazole-5-carboxylic acid methyl ester; Homo sapiens [Akahoshi 2001b]
- 2-[2-[2-(5-amino-6-oxo-2-pyridin-4-yl-6H-pyrimidin-1-yl)-acetylamino]-3-phenyl-propionyl]-benzooxazole-5-carboxylic acid methyl ester; Homo sapiens [Akahoshi 2001b]
- 2-[2-[2-[5-amino-2-(3-chloro-phenyl)-6-oxo-6H-pyrimidin-1-yl]-acetylamido]-3-phenyl-propionyl]-benzooxazole-5-carboxylic acid methyl ester; Homo sapiens [Akahoshi 2001b]
- 2-[2-[2-[5-amino-2-(3-fluoro-phenyl)-6-oxo-6H-pyrimidin-1-yl]-acetylamido]-3-phenyl-propionyl]-benzooxazole-5-carboxylic acid methyl ester; Homo sapiens [Akahoshi 2001b]
- 2-[2-[2-[5-amino-2-(3-methoxy-phenyl)-6-oxo-6H-pyrimidin-1-yl]-acetylamido]-3-phenyl-propionyl]-benzooxazole-5-carboxylic acid methyl ester; Homo sapiens [Akahoshi 2001c]
- 2-[2-[2-[5-amino-2-(3-methoxy-phenyl)-6-oxo-6H-pyrimidin-1-yl]-acetylamido]-3-phenyl-propionyl]-benzooxazole-5-carboxylic acid methyl ester (i.e. Y40079, novel, potent and orally active chymase inhibitor which would be a useful tool in elucidating the pathophysiological roles of chymase); Canis lupus familiaris, Mus musculus, Rattus norvegicus [Akahoshi 2001b]
- 2-[2-[2-[5-amino-2-(3-nitro-phenyl)-6-oxo-6H-pyrimidin-1-yl]-acetylamido]-3-phenyl-propionyl]-benzooxazole-5-carboxylic acid methyl ester; Homo sapiens [Akahoshi 2001c]
- 2-[2-[2-[5-amino-2-(4-fluoro-phenyl)-6-oxo-6H-pyrimidin-1-yl]-acetylamido]-3-phenyl-propionyl]-benzooxazol-5-carboxylic acid diethylamide; Homo sapiens [Akahoshi 2001b]
- 2-[2-[2-[5-amino-2-(4-fluoro-phenyl)-6-oxo-6H-pyrimidin-1-yl]-acetylamido]-3-phenyl-propionyl]-benzooxazol-5-carboxylic acid ethyl ester; Homo sapiens [Akahoshi 2001b]
- 2-[2-[2-[5-amino-2-(4-fluoro-phenyl)-6-oxo-6H-pyrimidin-1-yl]-acetylamido]-3-phenyl-propionyl]-benzooxazol-5-carboxylic acid ethylamide; Homo sapiens [Akahoshi 2001b]
- 2-[2-[2-[5-amino-2-(4-fluoro-phenyl)-6-oxo-6H-pyrimidin-1-yl]-acetylamido]-3-phenyl-propionyl]-benzooxazol-6-carboxylic acid methyl ester; Homo sapiens [Akahoshi 2001b]
- 2-[2-[2-[5-amino-2-(4-fluoro-phenyl)-6-oxo-6H-pyrimidin-1-yl]-acetylamido]-3-phenyl-propionyl]-benzooxazole-5-carboxylic acid methyl ester; Canis lupus familiaris, Homo sapiens, Mus musculus, Rattus norvegicus [Akahoshi 2001b]
- 2-[4-(5-fluoro-3-methylbenzo[b] thiophen-2-yl)sulfonamido-3-methansulfonylphenyl]oxazole-4-carboxylic acid (TY-1184); Canis lupus familiaris, Homo sapiens, Mesocricetus auratus [Miyazaki 2006b]
- 2-[4-(5-fluoro-3-methylbenzo[b]thiophen-2-yl)sulfonamido-3-methanesulfonylphenyl]thiazole-4-carboxylic acid (TY-51469, specific chymase inhibitor); Mesocricetus auratus [Tashiro 2010]
- 2-[4-chloro-2-([1-[(4-chlorophenyl)sulfonyl]-3,7-dioxo-1,4-diazepan-6-yl]methyl)phenoxy]-N-methylacetamide; Homo sapiens [Tanaka 2007]
- 2-[5-Amino-2-(3-chlorophenyl)-6-oxo-1,6-dihydro-1-pyrimidinyl]-N-(1-benzyl-3,3,3-trifluoro-2-oxopropyl)acetamide; Homo sapiens [Akahoshi 2001a]
- 2-[5-Amino-2-(3-fluorophenyl)-6-oxo-1,6-dihydro-1-pyrimidinyl]-N-(1-benzyl-3,3,3-trifluoro-2-oxopropyl)acetamide; Homo sapiens [Akahoshi 2001a]
- 2-[5-Amino-2-(4-aminophenyl)-6-oxo-1,6-dihydro-1-pyrimidinyl]-N-(1-benzyl-3,3,3-trifluoro-2-oxopropyl)acetamide; Homo sapiens [Akahoshi 2001a]
- 2-[5-Amino-2-(4-chlorophenyl)-6-oxo-1,6-dihydro-1-pyrimidinyl]-N-(1-benzyl-3,3,3-trifluoro-2-oxopropyl)acetamide; Homo sapiens [Akahoshi 2001a]
- 2-[5-Amino-2-(4-fluoro-phenyl)-6-oxo-6H-pyrimidin-1-yl]-N-(1-benzyl-2-oxazolo[4,5-b]pyridin-2-yl-2-oxo-ethyl)-acetamide; Homo sapiens [Akahoshi 2001b]
- 2-[5-Amino-2-(4-fluoro-phenyl)-6-oxo-6H-pyrimidin-1-yl]-N-(1-benzyl-2-oxo-2-thiazol-2-yl-ethyl)-acetamide; Homo sapiens [Akahoshi 2001b]
- 2-[5-Amino-2-(4-fluoro-phenyl)-6-oxo-6H-pyrimidin-1-yl]-N-(2-benzothiazol-2-yl-1-benzyl-2-oxo-ethyl)-acetamide; Homo sapiens [Akahoshi 2001b]
- 2-[5-Amino-2-(4-fluoro-phenyl)-6-oxo-6H-pyrimidin-1-yl]-N-[1-benzyl-2-(4,5-dihydro-oxazol-2-yl)-2-oxo-ethyl]-acetamide; Homo sapiens [Akahoshi 2001b]
- 2-[5-Amino-2-(4-fluoro-phenyl)-6-oxo-6H-pyrimidin-1-yl]-N-[1-benzyl-2-(5-fluoro-benzooxazol-2-yl)-2-oxo-ethyl]-acetamide; Homo sapiens [Akahoshi 2001b, Akahoshi 2001c]
- 2-[5-Amino-2-(4-fluoro-phenyl)-6-oxo-6H-pyrimidin-1-yl]-N-[1-benzyl-2-(5-methoxy-benzooxazol-2-yl)-2-oxo-ethyl]-acetamide; Homo sapiens [Akahoshi 2001b, Akahoshi 2001c]
- 2-[5-Amino-2-(4-fluoro-phenyl)-6-oxo-6H-pyrimidin-1-yl]-N-[1-benzyl-2-oxo-2-(5-phenyl-benzooxazol-2-yl)-ethyl]-acetamide; Homo sapiens [Akahoshi 2001b, Akahoshi 2001c]
- 2-[5-Amino-2-(4-fluorophenyl)-6-oxo-1,6-dihydro-1-pyrimidinyl]-N-(1-benzyl-3,3,3-trifluoro-2-oxopropyl)acetamide; Homo sapiens [Akahoshi 2001a]
- 2-[5-Amino-2-(4-fluorophenyl)-6-oxo-1,6-dihydro-1-pyrimidinyl]-N-[1-[(2-benzoxazolyl)carbonyl]-2-phenylethyl]-acetamide; Homo sapiens [Akahoshi 2001b, Akahoshi 2001c]
- 2-[5-Amino-2-(4-fluorophenyl)-6-oxo-1,6-dihydro-1-pyrimidinyl]-N-[1-[(5-aminobenzoxazol-2-yl)carbonyl]-2-phenylethyl]acetamide; Homo sapiens [Akahoshi 2001c]
- 2-[5-Amino-2-(4-fluorophenyl)-6-oxo-1,6-dihydro-1-pyrimidinyl]-N-[1-[(5-carbamoylbenzoxazol-2-yl)carbonyl]-2-phenylethyl]acetamide; Homo sapiens [Akahoshi 2001b, Akahoshi 2001c]
- 2-[5-Amino-2-(4-fluorophenyl)-6-oxo-1,6-dihydro-1-pyrimidinyl]-N-[1-[(5-carboxybenzoxazol-2-yl)carbonyl]-2-phenylethyl]acetamide; Homo sapiens [Akahoshi 2001b, Akahoshi 2001c]
- 2-[5-Amino-2-(4-fluorophenyl)-6-oxo-1,6-dihydro-1-pyrimidinyl]-N-[1-[(5-hydroxybenzoxazol-2-yl)carbonyl]-2-phenylethyl]acetamide; Homo sapiens [Akahoshi 2001b, Akahoshi 2001c]
- 2-[5-Amino-2-(4-hydroxyphenyl)-6-oxo-1,6-dihydro-1-pyrimidinyl]-N-(1-benzyl-3,3,3-trifluoro-2-oxopropyl)acetamide; Homo sapiens [Akahoshi 2001a]
- 2-[5-Amino-2-(4-methoxyphenyl)-6-oxo-1,6-dihydro-1-pyrimidinyl]-N-(1-benzyl-3,3,3-trifluoro-2-oxopropyl)acetamide; Homo sapiens [Akahoshi 2001a]
- 2-[5-Amino-2-(4-nitrophenyl)-6-oxo-1,6-dihydro-1-pyrimidinyl]-N-(1-benzyl-3,3,3-trifluoro-2-oxopropyl)acetamide; Homo sapiens [Akahoshi 2001a]
- 2-[5-Amino-6-oxo-2-(2-thienyl)-1,6-dihydro-1-pyrimidinyl]-N-(1-benzyl-3,3,3-trifluoro-2-oxopropyl)acetamide; Homo sapiens [Akahoshi 2001a]
- 2-[5-Amino-6-oxo-2-(3-pyridyl)-1,6-dihydro-1-pyrimidinyl]-N-(1-benzyl-3,3,3-trifluoro-2-oxopropyl)acetamide; Homo sapiens [Akahoshi 2001a]
- 2-[5-Amino-6-oxo-2-(4-pyridyl)-1,6-dihydro-1-pyrimidinyl]-N-(1-benzyl-3,3,3-trifluoro-2-oxopropyl)acetamide; Homo sapiens [Akahoshi 2001a]
- 2-[5-Amino-6-oxo-2-(m-tolyl)-1,6-dihydro-1-pyrimidinyl]-N-(1-benzyl-3,3,3-trifluoro-2-oxopropyl)acetamide; Homo sapiens [Akahoshi 2001a]
- 2-[5-Amino-6-oxo-2-(p-tolyl)-1,6-dihydro-1-pyrimidinyl]-N-(1-benzyl-3,3,3-trifluoro-2-oxopropyl)acetamide; Homo sapiens [Akahoshi 2001a]
- 2-amino-4-[(1R)-1-([(6R)-6-[(5-chloro-2-methoxyphenyl)methyl]-3,7-dioxo-1,4-diazepane-1-carbonyl]amino)propyl]benzoic acid; Homo sapiens [Futamura-Takahashi 2018]
- 2-amino-4-[(1R)-1-([[(6R)-6-(5-chloro-2-methoxybenzyl)-3,7-dioxo-1,4-diazepan-1-yl]carbonyl]amino)propyl]benzoic acid; Homo sapiens [Maruoka 2007]
- 2-amino-4-[(1R)-1-([[(6S)-6-(5-chloro-2-methoxybenzyl)-3,7-dioxo-1,4-diazepan-1-yl]carbonyl]amino)propyl]benzoic acid; Homo sapiens [Maruoka 2007]
- 2-amino-4-[(1R)-1-[[(3E,6R)-6-[(5-chloro-2-methoxyphenyl)methyl]-3-(ethoxyimino)-7-oxo-1,4-diazepane-1-carbonyl]amino]propyl]benzoic acid; Homo sapiens [Futamura-Takahashi 2018]
- 2-amino-4-[(1R)-1-[[(3E,6R)-6-[(5-chloro-2-methoxyphenyl)methyl]-7-oxo-3-(phenoxyimino)-1,4-diazepane-1-carbonyl]amino]propyl]benzoic acid; Homo sapiens [Futamura-Takahashi 2018]
- 2-amino-5-[(1R)-1-([[(6R)-6-(5-chloro-2-methoxybenzyl)-3,7-dioxo-1,4-diazepan-1-yl]carbonyl]amino)propyl]benzoic acid; Homo sapiens [Maruoka 2007]
- 2-{1-[(1,4-dimethyl-1H-indol-3-yl)methyl]-2,4-dioxo-1,4-dihydroquinazolin-3(2H)-yl}hexanoic acid; Homo sapiens [Ahooghalandari 2013]
- 2-{2-[2-(5-Amino-6-oxo-2-m-tolyl-6H-pyrimidin-1-yl)-acetylamino]-3-phenyl-propionyl}-benzooxazole-5-carboxylic acid methyl ester; Homo sapiens [Akahoshi 2001c]
- 2-{2-[2-(5-Amino-6-oxo-2-phenyl-6H-pyrimidin-1-yl)-acetylamino]-3-phenyl-propionyl}-benzooxazole-5-carboxylic acid methyl ester; Homo sapiens [Akahoshi 2001c]
- 2-{2-[2-(5-Amino-6-oxo-2-pyridin-3-yl-6H-pyrimidin-1-yl)-acetylamino]-3-phenyl-propionyl}-benzooxazole-5-carboxylic acid methyl ester (novel, potent, and orally active inhibitor. Rapidly after oral administration and has satisfactory bioavailability); Homo sapiens [Akahoshi 2001c]
- 2-{2-[2-(5-Amino-6-oxo-2-pyridin-4-yl-6H-pyrimidin-1-yl)-acetylamino]-3-phenyl-propionyl}-benzooxazole-5-carboxylic acid methyl ester; Homo sapiens [Akahoshi 2001c]
- 3,4-dichloroisocoumarin; Mus musculus, Rattus norvegicus [Newlands 1993, Woodward 1998]
- 3-([1-[(4-chlorophenyl)sulfonyl]-3,7-dioxo-1,4-diazepan-6-yl]methyl)-4-methoxybenzonitrile; Homo sapiens [Tanaka 2007]
- 3-[(1R)-1-([[(6R)-6-(5-chloro-2-methoxybenzyl)-3,7-dioxo-1,4-diazepan-1-yl]carbonyl]amino)propyl]benzoic acid; Homo sapiens [Maruoka 2007]
- 3-[(1R)-1-([[(6S)-6-(5-chloro-2-methoxybenzyl)-3,7-dioxo-1,4-diazepan-1-yl]carbonyl]amino)propyl]benzoic acid; Homo sapiens [Maruoka 2007]
- 3-[(3,4-dimethoxyphenyl)sulfonyl]-1-(3,4-dimethylphenyl)imidazoline-2,4-dione (C41); Homo sapiens, Mus musculus [DOrleans-Juste 2008]
- 3-[(3-amino-4-carboxy)phenylsulfonyl]-7-chloroquinazorine (SUNC8257); Homo sapiens, Mus musculus [Terakawa 2006]
- 3-[5-Amino-6-oxo-2-(m-tolyl)-1,6-dihydro-1-pyrimidinyl]-N-(1-benzyl-3,3,3-trifluoro-2-oxopropyl)propanamide; Homo sapiens [Akahoshi 2001a]
- 3-C6H5CONHC6H4SO2F; Canis lupus familiaris, Homo sapiens [Powers 1985]
- 3-CF3C6H4SO2F; Canis lupus familiaris, Homo sapiens [Powers 1985]
- 3[(3-amino-4-carboxy) phenylsulfonyl]-7-chloroquinazolone-2,4(1H,3H)-dione (N-C8257); Canis lupus familiaris, Homo sapiens, Mesocricetus auratus [Miyazaki 2006b]
- 4-({1-[(4-methyl-1-benzothiophen-3-yl)methyl]-1H-benzimidazol-2-yl}sulfanyl)butanoic acid; Homo sapiens [Ahooghalandari 2013]
- 4-[(1R)-1-([(3E,6R)-6-[(5-chloro-2-methoxyphenyl)methyl]-3-[(2-methylpropoxy)imino]-7-oxo-1,4-diazepane-1-carbonyl]amino)propyl]benzoic acid; Homo sapiens [Futamura-Takahashi 2018]
- 4-[(1R)-1-([(3E,6R)-6-[(5-chloro-2-methoxyphenyl)methyl]-3-[(cyclopentyloxy)imino]-7-oxo-1,4-diazepane-1-carbonyl]amino)propyl]benzoic acid; Homo sapiens [Futamura-Takahashi 2018]
- 4-[(1R)-1-([(6R)-6-[(5-chloro-2-methoxyphenyl)methyl]-3,7-dioxo-1,4-diazepane-1-carbonyl]amino)propyl]benzoic acid; Homo sapiens [Futamura-Takahashi 2018]

References:
[Kido 1985] Kido, H.; Fukusen, N.; Katunuma, N. Chymotrypsin- and trypsin-type serine proteases in rat mast cells: properties and functions (1985), Arch. Biochem. Biophys., 239, 436-443.
[Powers 1985] Powers, J.C.; Tanaka, T.; Harper, J.W.; Minematsu, Y.; Barker, L.; Lincoln, D.; Crumley, K.V.; Fraki, J.E.; Schechter, N.M.; Lazarus, G.G.; Nakajima, K.; Nakashino, K.; Neurath, H.; Woodbury, R.G. Mammalian chymotrypsin-like enzymes. Comparative reactivities of rat mast cell proteases, human and dog skin chymases, and human cathepsin G with peptide 4-nitroanilide substrates and with peptide chloromethyl ketone and sulfonyl fluoride inhibitors (1985), Biochemistry, 24, 2048-2058.
[Yoshida 1980] Yoshida, N.; Everitt, M.T.; Neurath, H.; Woodbury, R.G.; Powers, J.C. Substrate specificity of two chymotrypsin-like proteases from rat mast cells. Studies with peptide 4-nitroanilides and comparison with cathepsin G (1980), Biochemistry, 19, 5799-5804.
[Kido 1984] Kido, H.; Fukusen, N.; Katunuma, N. Inhibition of chymase activity by long chain fatty acids (1984), Arch. Biochem. Biophys., 230, 610-614.
[Katunuma 1986] Katunuma, N.; Fukusen, N.; Kido, H. Biological functions of serine proteases in the granules of rat mast cells (1986), Adv. Enzyme Regul., 25, 241-255.
[Fukusen 1985] Fukusen, N.; Kido, H.; Katunuma, N. Inhibition of chymase activity by phosphoglycerides (1985), Arch. Biochem. Biophys., 237, 118-123.
[Pejler 1995] Pejler, G.; Berg, L. Regulation of rat mast cell protease 1 activity. Protease inhibition is prevented by heparin proteoglycan (1995), Eur. J. Biochem., 233, 192-199.
[Newlands 1993] Newlands, G.F.Y.; Knox, D.P.; Pirie-Sheperd, S.R.; Miller, H.R.P. Biochemical and immunological characterization of multiple glycoforms of mouse mast cell protease 1: comparison with an isolated murine serosal mast cell protease (MMCP-4) (1993), Biochem. J., 294, 127-135.
[Schechter 1993] Schechter, N.M.; Jordan, L.M.; James, A.M.; Cooperman, B.S.; Wang, Z.; Rubin, H. Reaction of human chymase with reactive site variants of alpha 1-antichymotrypsin. Modulation of inhibitor versus substrate properties (1993), J. Biol. Chem., 268, 23626-23633.
[Woodward 1998] Woodward, S.L.; Fraser, S.A.; Winkler, U.; Jackson, D.S.; Kam, C.M.; Powers, J.C.; Hudig, D. Purification and characterization of lymphocyte chymase I, a granzyme implicated in perforin-mediated lysis (1998), J. Immunol., 160, 4988-1993.
[Akahoshi 2001a] Akahoshi, F.; Ashimori, A.; Yoshimura, T.; Imada, T.; Nakajima, M.; Mitsutomi, N.; Kuwahara, S.; Ohtsuka, T.; Fukaya, C.; Miyazaki, M.; Nakamura, N. Non-peptidic inhibitors of human chymase. Synthesis, structure-activity relationships, and pharmacokinetic profiles of a series of 5-amino-6-oxo-1,6-dihydropyrimidine-containing trifluoromethyl ketones (2001), Bioorg. Med. Chem., 9, 301-315.
[Neumann 2001] Neumann, U.; Schechter, N.M.; Gutschow, M. Inhibition of human chymase by 2-amino-3,1-benzoxazin-4-ones (2001), Bioorg. Med. Chem., 9, 947-954.
[Akahoshi 2001b] Akahoshi, F.; Ashimori, A.; Sakashita, H.; Yoshimura, T.; Imada, T.; Nakajima, M.; Mitsutomi, N.; Kuwahara, S.; Ohtsuka, T.; Fukaya, C.; Miyazaki, M.; Nakamura, N. Synthesis, structure-activity relationships, and pharmacokinetic profiles of nonpeptidic alpha-keto heterocycles as novel inhibitors of human chymase (2001), J. Med. Chem., 44, 1286-1296.
[Akahoshi 2001c] Akahoshi, F.; Ashimori, A.; Sakashita, H.; Yoshimura, T.; Eda, M.; Imada, T.; Nakajima, M.; Mitsutomi, N.; Kuwahara, S.; Ohtsuka, T.; Fukaya, C.; Miyazaki, M.; Nakamura, N. Synthesis, structure-activity relationships, and pharmacokinetic profiles of nonpeptidic difluoromethylene ketones as novel inhibitors of human chymase (2001), J. Med. Chem., 44, 1297-1304.
[Lockhart 2005] Lockhart, B.E.; Vencill, J.R.; Felix, C.M.; Johnson, D.A. Recombinant human mast-cell chymase: an improved procedure for expression in Pichia pastoris and purification of the highly active enzyme (2005), Biotechnol. Appl. Biochem., 41, 89-95.
[Heikkilae 2008] Heikkilae, H.M.; Laetti, S.; Leskinen, M.J.; Hakala, J.K.; Kovanen, P.T.; Lindstedt, K.A. Activated mast cells induce endothelial cell apoptosis by a combined action of chymase and tumor necrosis factor-alpha (2008), Arterioscler. Thromb. Vasc. Biol., 28, 309-314.
[Tanaka 2007] Tanaka, T.; Muto, T.; Maruoka, H.; Imajo, S.; Fukami, H.; Tomimori, Y.; Fukuda, Y.; Nakatsuka, T. Identification of 6-substituted 4-arylsulfonyl-1,4-diazepane-2,5-diones as a novel scaffold for human chymase inhibitors (2007), Bioorg. Med. Chem. Lett., 17, 3431-3434.
[Maruoka 2007] Maruoka, H.; Muto, T.; Tanaka, T.; Imajo, S.; Tomimori, Y.; Fukuda, Y.; Nakatsuka, T. Development of 6-benzyl substituted 4-aminocarbonyl-1,4-diazepane-2,5-diones as orally active human chymase inhibitors (2007), Bioorg. Med. Chem. Lett., 17, 3435-3439.
[Furubayashi 2008] Furubayashi, K.; Takai, S.; Jin, D.; Inagaki, S.; Kimura, M.; Nishimoto, M.; Fukumoto, H.; Tanaka, K.; Katsumata, T.; Miyazaki, M. Chymase activates promatrix metalloproteinase-9 in human abdominal aortic aneurysm (2008), Clin. Chim. Acta, 388, 214-216.
[Terakawa 2006] Terakawa, M.; Tomimori, Y.; Goto, M.; Fukuda, Y. Mast cell chymase induces expression of chemokines for neutrophils in eosinophilic EoL-1 cells and mouse peritonitis eosinophils (2006), Eur. J. Pharmacol., 538, 175-181.
[Omoto 2006] Omoto, Y.; Tokime, K.; Yamanaka, K.; Habe, K.; Morioka, T.; Kurokawa, I.; Tsutsui, H.; Yamanishi, K.; Nakanishi, K.; Mizutani, H. Human mast cell chymase cleaves pro-IL-18 and generates a novel and biologically active IL-18 fragment (2006), J. Immunol., 177, 8315-8319.
[Jin 2007] Jin, D.; Ueda, H.; Takai, S.; Muramatsu, M.; Furubayashi, K.; Ibaraki, T.; Kishi, K.; Katsuoka, Y.; Miyazaki, M. Roles of chymase in stenosis occurring after polytetrafluoroethylene graft implantations (2007), Life Sci., 81, 1291-1300.
[Andersson 2008a] Andersson, M.K.; Pemberton, A.D.; Miller, H.R.; Hellman, L. Extended cleavage specificity of mMCP-1, the major mucosal mast cell protease in mouse - High specificity indicates high substrate selectivity (2008), Mol. Immunol., 45, 2548-2558.
[Miyazaki 2006b] Miyazaki, M.; Takai, S.; Jin, D.; Muramatsu, M. Pathological roles of angiotensin II produced by mast cell chymase and the effects of chymase inhibition in animal models (2006), Pharmacol. Ther., 112, 668-676.
[Wang 2007] Wang, Y.; Gu, Y.; Zhang, Y.; Lewis, D.F.; Alexander, J.S.; Granger, D.N. Increased chymotrypsin-like protease (chymase) expression and activity in placentas from women with preeclampsia (2007), Placenta, 28, 263-269.
[Chen 2010a] Chen, W.; Yu, M.H.; Li, Y.M.; Chen, W.J.; Xia, Y.P. Beneficial effects of astragalus polysaccharides treatment on cardiac chymase activities and cardiomyopathy in diabetic hamsters (2010), Acta Diabetol., 47 Suppl. 1, 35-46.
[Belkowski 2008] Belkowski, S.M.; Masucci, J.; Mahan, A.; Kervinen, J.; Olson, M.; de Garavilla, L.; DAndrea, M.R. Cleaved SLPI, a novel biomarker of chymase activity (2008), Biol. Chem., 389, 1219-1224.
[Prosser 2009] Prosser, H.C.; Forster, M.E.; Richards, A.M.; Pemberton, C.J. Cardiac chymase converts rat proAngiotensin-12 (PA12) to angiotensin II: effects of PA12 upon cardiac haemodynamics (2009), Cardiovasc. Res., 82, 40-50.
[Cristovam 2008] Cristovam, P.C.; Arnoni, C.P.; de Andrade, M.C.; Casarini, D.E.; Pereira, L.G.; Schor, N.; Boim, M.A. ACE-dependent and chymase-dependent angiotensin II generation in normal and glucose-stimulated human mesangial cells (2008), Exp. Biol. Med., 233, 1035-1043.
[Firth 2008] Firth, J.D.; Uitto, V.J.; Putnins, E.E. Mechanical induction of an epithelial cell chymase associated with wound edge migration (2008), J. Biol. Chem., 283, 34983-34993.
[Simard 2009] Simard, E.; Jin, D.; Takai, S.; Miyazaki, M.; Brochu, I.; DOrleans-Juste, P. Chymase-dependent conversion of Big endothelin-1 in the mouse in vivo (2009), J. Pharmacol. Exp. Ther., 328, 540-548.
[Togawa 2009] Togawa, H.; Nakanishi, K.; Shima, Y.; Obana, M.; Sako, M.; Nozu, K.; Tanaka, R.; Iijima, K.; Yoshikawa, N. Increased chymase-positive mast cells in children with crescentic glomerulonephritis (2009), Pediatr. Nephrol., 24, 1071-1075.
[DOrleans-Juste 2008] DOrleans-Juste, P.; Houde, M.; Rae, G.A.; Bkaily, G.; Carrier, E.; Simard, E. Endothelin-1 (1-31): from chymase-dependent synthesis to cardiovascular pathologies (2008), Vascul. Pharmacol., 49, 51-62.
[Belkowski 2009] Belkowski, S.M.; Boot, J.D.; Mascelli, M.A.; Diamant, Z.; de Garavilla, L.; Hertzog, B.; Polkovitch, D.; Towers, M.; Batheja, A.; D’Andrea, M.R. Cleaved secretory leucocyte protease inhibitor as a biomarker of chymase activity in allergic airway disease (2009), Clin. Exp. Allergy, 39, 1179-1186.
[Tashiro 2010] Tashiro, K.; Takai, S.; Jin, D.; Yamamoto, H.; Komeda, K.; Hayashi, M.; Tanaka, K.; Tanigawa, N.; Miyazaki, M. Chymase inhibitor prevents the nonalcoholic steatohepatitis in hamsters fed a methionine- and choline-deficient diet (2010), Hepatol. Res., 40, 514-523.
[Takai 2009] Takai, S.; Jin, D.; Ohzu, M.; Tanaka, K.; Miyazaki, M. Chymase inhibition provides pancreatic islet protection in hamsters with streptozotocin-induced diabetes (2009), J. Pharmacol. Sci., 110, 459-465.
[Akahoshi 2011] Akahoshi, M.; Song, C.H.; Piliponsky, A.M.; Metz, M.; Guzzetta, A.; Abrink, M.; Schlenner, S.M.; Feyerabend, T.B.; Rodewald, H.R.; Pejler, G.; Tsai, M.; Galli, S.J. Mast cell chymase reduces the toxicity of Gila monster venom, scorpion venom, and vasoactive intestinal polypeptide in mice (2011), J. Clin. Invest., 121, 4180-4191.
[Waern 2013] Waern, I.; Lundequist, A.; Pejler, G.; Wernersson, S. Mast cell chymase modulates IL-33 levels and controls allergic sensitization in dust-mite induced airway inflammation (2013), Mucosal Immunol., 6, 911-920.
[Ahooghalandari 2013] Ahooghalandari, P.; Hanke, N.; Thorpe, M.; Witte, A.; Messinger, J.; Hellman, L. Mutations in Arg143 and Lys192 of the human mast cell chymase markedly affect the activity of five potent human chymase inhibitors (2013), PLoS ONE, 8, e65988.
[Smith 2014] Smith, E.T.; Perry, E.T.; Sears, M.B.; Johnson, D.A. Expression of recombinant human mast cell chymase with Asn-linked glycans in glycoengineered Pichia pastoris (2014), Protein Expr. Purif., 102, 69-75.
[Futamura-Takahashi 2018] Futamura-Takahashi, J.; Tanaka, T.; Sugawara, H.; Iwashita, S.; Imajo, S.; Oyama, Y.; Muto, T. Structure-based design, synthesis, and binding mode analysis of novel and potent chymase inhibitors (2018), Bioorg. Med. Chem. Lett., 28, 188-192 .
[Lipitsae 2019] Lipitsae, T.; Siiskonen, H.; Naukkarinen, A.; Harvima, I.T. Mast cell chymase degrades fibrinogen and fibrin (2019), Br. J. Dermatol., 181, 296-303 .
[Fu 2019] Fu, Z.; Akula, S.; Thorpe, M.; Chahal, G.; de Garavilla, L.; Kervinen, J.; Hellman, L. Extended cleavage specificity of sheep mast cell protease-2 A classical chymase with preference to aromatic P1 substrate residues (2019), Dev. Comp. Immunol., 92, 160-169 .
[Thorpe 2018] Thorpe, M.; Fu, Z.; Albat, E.; Akula, S.; de Garavilla, L.; Kervinen, J.; Hellman, L. Extended cleavage specificities of mast cell proteases 1 and 2 from golden hamster Classical chymase and an elastolytic protease comparable to rat and mouse MCP-5 (2018), PLoS ONE, 13, e0207826 .